9 reactions in ModelSEED biochemistry, ordered through shared intermediates.

1. glycogen phosphorylase (rxn19864): Phosphate + Glycogens <=> Glucose-1-phosphate + CPD0-971. EC 2.4.1.1
2. alpha-D-Glucose 1-phosphate 1,6-phosphomutase (rxn00704): Glucose-1-phosphate <=> D-glucose-6-phosphate. EC 5.4.2.2, 5.4.2.5; dG'0 -1.7 +/- 0.6 kcal/mol (openTECR)
3. glycogen phosphorylase-limit dextrin 6-alpha-glucohydrolase (rxn17956): H2O + Truncated-Limit-Dextrins <=> beta-D-Glucose + CPD0-1027. EC 3.2.1.33
4. Lysosomal alpha-glucosidase (rxn25314): H2O + CPD0-1027 <=> beta-D-Glucose. EC 3.2.1.3
5. phosphoglucose mutase (rxn20583): Glucose-1-phosphate <=> alpha-D-Glucose 6-phosphate. EC 5.4.2.2; dG'0 -1.7 +/- 0.6 kcal/mol (openTECR)
6. amylomaltase (rxn25313): CPD0-971 <=> Truncated-Limit-Dextrins. EC 2.4.1.25
7. unnamed reaction (rxn41637): H2O + Truncated-Limit-Dextrins <=> D-Glucose + CPD0-1027. EC 3.2.1.33
8. maltodextrin phosphorylase (rxn25316): Phosphate + CPD0-1027 <=> Glucose-1-phosphate. EC 2.4.1.1
9. unnamed reaction (rxn44020): H2O + CPD0-1027 <=> D-Glucose

Name of this MetaCyc pathway: glycogen degradation II
Classes: Glycogen Degradation; Polysaccharide Degradation; Polymeric Compound Degradation; Carbohydrate Degradation; Degradation/Utilization/Assimilation